MNXR173513: D-galactose:NADP+ 1-oxidoreductase

Reaction: D-Galactonolactone + NADPH = alpha-D-galactose + NADP(+)
Not balanced or not checked.
Compounds:
- D-Galactonolactone (MNXM11273; keggC:C15483)
- NADPH (MNXM738702; chebi:57783), C21H26N7O17P3, charge -4, SMILES NC(=O)C1=CN([C@@H]2O[C@H](COP(=O)([O-])OP(=O)([O-])OC[C@H]3O[C@@H](N4C=NC5=C4N=CN=C5N)[C@H](OP(=O)([O-])[O-])[C@@H]3O)[C@@H](O)[C@H]2O)C=CC1
- alpha-D-galactose (MNXM1364486; chebi:28061), C6H12O6, charge 0, SMILES OC[C@H]1O[C@H](O)[C@H](O)[C@@H](O)[C@H]1O
- NADP(+) (MNXM5; chebi:58349), C21H25N7O17P3, charge -3, SMILES NC(=O)C1=CC=C[N+]([C@@H]2O[C@H](COP(=O)([O-])OP(=O)([O-])OC[C@H]3O[C@@H](N4C=NC5=C4N=CN=C5N)[C@H](OP(=O)([O-])[O-])[C@@H]3O)[C@@H](O)[C@H]2O)=C1
EC numbers: 1.1.1.120 (galactose 1-dehydrogenase (NADP(+)))

The same reaction in each source database:
- ModelSEED rxn15655 (D-galactose:NADP+ 1-oxidoreductase; R07132): NADP + alpha-D-Galactose = NADPH + H+ + D-Galactonolactone
